MNXR184608: reaction in the MetaNetX namespace

Reaction: formaldehyde + CO2 + succinate + DNA-Adenines = 2-oxoglutarate + O2 + an N1-methyladenine in DNA
Mass and charge balanced.
Compounds:
- formaldehyde (MNXM1364673; chebi:16842), CH2O, charge 0, SMILES [H]C([H])=O
- CO2 (MNXM13; chebi:16526), CO2, charge 0, SMILES O=C=O
- succinate (MNXM25; chebi:30031), C4H4O4, charge -2, SMILES O=C([O-])CCC(=O)[O-]
- DNA-Adenines (MNXM511574; seedM:cpd26887), C10H11N5O9P2*2, charge -2, SMILES [*]OP(=O)([O-])OC[C@H]1O[C@@H](N2C=NC3=C(N)N=CN=C32)C[C@@H]1OP(=O)([O-])O[*]
- 2-oxoglutarate (MNXM1368744; chebi:16810), C5H4O5, charge -2, SMILES O=C([O-])CCC(=O)C(=O)[O-]
- O2 (MNXM735438; chebi:15379), O2, charge 0, SMILES O=O
- an N1-methyladenine in DNA (MNXM744091; metacycM:an-Nsup1sup-methyladenine-in-DNA), C11H13N5O9P2*2, charge -2, SMILES [*]OP(=O)([O-])OC[C@H]1O[C@@H](N2C=NC3=C2N=CN(C)C3=N)C[C@@H]1OP(=O)([O-])O[*]

The same reaction in each source database:
- ModelSEED rxn42435: O2 + 2-Oxoglutarate + an-Nsup1sup-methyladenine-in-DNA = CO2 + Succinate + Formaldehyde + DNA-Adenines
